Pathway: Ribosome
KEGG reference pathway map03010
Class: Genetic Information Processing > Translation

Orthologs on the map
16S ribosomal RNA (16SrRNA, rrs, K01977): E. coli rrsH, rrsG, rrsD, rrsC, rrsA, rrsB, rrsE
small subunit 18S ribosomal RNA (SSUrRNA, K01979): human RNA18SN5, RNA18SN1, RNA18SN4, RNA18SN2, RNA18SN3, 124907161, 124907162, 124907163, 124907164, 124907165, 124907166, 124907167, 124907168, 124907169, 124907170, 124907171, 124907173, 124907174, 124907175, 124907176, 124907177, 124907178, 124907179, 124907180, 124907181, 124907182, 124907184, 124907185, 124907186, 124907187, 124907188, 124907189, 124907190, 124907191, 124907192, 124907193, 124907195, 124907196, 124907197, 124907198, 124907199, 124907200, 124907201, 124907202, 124907203, 124907204, 124907206, 124907207, 124907208, 124907209, 124907210, 124907211, 124907212, 124907213, 124907214, 124907215, 124907217, 124907218, 124907219, 124907220, 124907221, 124907222, 124907223, 124907224, 124907225, 124907226, 124907228, 124907229, 124907230, 124907231, 124907232, 124907233, 124907234, 124907235, 124907236, 124907237, 124907239, 124907240, 124907241, 124907242, 124907243, 124907441, 124907442, 124907443, 124907444, 124907445, 124907446, 124907447, 124907448, 124907449, 124907451, 124907452, 124907453, 124907454, 124907455, 124907456, 124907457, 124907601, 124907602, 124907603, 124907604, 124907605, 124907606, 124907607, 124907608, 124907609, 124907610, 124907612, 124907613, 124907614, 124907615, 124907616, 124907617, 124907618, 124907619, 124907620, 124907621, 124907623, 124907624, 124907625, 124907626, 124907627, 124907628, 124907629, 124907630, 124907631, 124907632, 124907634, 124907635, 124907636, 124907637, 124907638, 124907639, 124907640, 124907641, 124907642, 124907643, 124907645, 124907646, 124907647, 124907648, 124907649, 124907650, 124907651, 124907652, 124907653, 124907654, 124908255, 124908256, 124908258, 124908259, 124908260, 124908261, 124908262, 124908263, 124908264, 124908265, 124908266, 124908267, 124908269, 124908270, 124908271, 124908272, 124908273, 124908274, 124908275, 124908276, 124908277, 124908279, 124908280, 124908281, 124908282, 124908283, 124908284, 124908285, 124908286, 124908287, 124908288, 124908290, 124908291, 124908292, 124908293, 124908294, 124908295, 124908296, 124908297, 124908298, 124908299, 124908301, 124908302, 124908303, 124908304, 124908305, 124908306, 124908307, 124908308, 124908309, 124908311, 124908469, 124908470, 124908471, 124908472, 124908473, 124908475, 124908476, 124908477, 124908478, 124908479, 124908480, 124908481, 124908482, 124908483, 124908484, 124908485, 124908488, 124908489, MT-RNR1; budding yeast RDN18-1, RDN18-2
23S ribosomal RNA (23SrRNA, rrl, K01980): E. coli rrlH, rrlG, rrlD, rrlC, rrlA, rrlB, rrlE
large subunit 5S ribosomal RNA (LSU5S, K01981): human RNA5S1, RNA5S2, RNA5S3, RNA5S4, RNA5S5, RNA5S6, RNA5S7, RNA5S8, RNA5S9, RNA5S10, RNA5S11, RNA5S12, RNA5S13, RNA5S14, RNA5S15, RNA5S16, RNA5S17, 124905422, 124905424, 124905425, 124905426, 124905427, 124905428, 124905429, 124905430, 124905431, 124905432, 124905433, 124905434, 124905435, 124905436, 124905437, 124905438, 124905754, 124905755, 124905756, 124905757, 124905758, 124905759, 124905760, 124905761, 124905762, 124905763, 124905764, 124905765, 124905768, 124905769, 124905770, 124905771, 124905772, 124905773, 124905774, 124905775, 124905776, 124905777, 124905778, 124905779, 124905780, 124905781, 124905782, 124905783, 124905784, 124905785, 124905786, 124905787, 124905788, 124905791, 124905792, 124905793, 124905794, 124905795, 124905796, 124905797, 124905798, 124905800, 124905801, 124905802, 124905803, 124905804, 124905805, 124905807, 124905819, 124905822, 124905823, 124905824, 124905825, 124905826, 124905827, 124905828, 124905829, 124905830, 124905831, 124905832, 124905833, 124905834, 124905835, 124905836, 124905837, 124905838, 124905839, 124905840, 124905841, 124905842, 124905843, 124905844, 124905845, 124905846; budding yeast RDN5-1, RDN5-2, RDN5-3, RDN5-4, RDN5-5, RDN5-6
large subunit 28S/25S ribosomal RNA (LSUrRNA, K01982): human RNA28SN5, RNA28SN1, RNA45SN4, RNA28SN4, RNA28SN2, RNA45SN3, RNA28SN3, 124907244, 124907245, 124907246, 124907247, 124907249, 124907250, 124907251, 124907252, 124907253, 124907254, 124907255, 124907256, 124907257, 124907259, 124907260, 124907261, 124907262, 124907263, 124907264, 124907265, 124907266, 124907267, 124907268, 124907270, 124907271, 124907272, 124907273, 124907274, 124907275, 124907276, 124907277, 124907278, 124907279, 124907281, 124907282, 124907283, 124907284, 124907285, 124907286, 124907287, 124907288, 124907289, 124907290, 124907292, 124907293, 124907294, 124907295, 124907296, 124907297, 124907298, 124907299, 124907300, 124907301, 124907303, 124907304, 124907305, 124907306, 124907307, 124907308, 124907309, 124907310, 124907311, 124907312, 124907314, 124907315, 124907316, 124907317, 124907318, 124907319, 124907320, 124907321, 124907322, 124907323, 124907325, 124907326, 124907459, 124907460, 124907461, 124907462, 124907463, 124907464, 124907465, 124907466, 124907468, 124907469, 124907470, 124907471, 124907472, 124907473, 124907474, 124907656, 124907657, 124907658, 124907659, 124907660, 124907661, 124907663, 124907664, 124907665, 124907666, 124907667, 124907668, 124907669, 124907670, 124907671, 124907672, 124907674, 124907675, 124907676, 124907677, 124907678, 124907679, 124907680, 124907681, 124907682, 124907683, 124907685, 124907686, 124907687, 124907688, 124907689, 124907690, 124907691, 124907692, 124907693, 124907695, 124907696, 124907697, 124907698, 124907699, 124907700, 124907701, 124907702, 124907703, 124907704, 124907706, 124907707, 124908312, 124908313, 124908314, 124908315, 124908317, 124908318, 124908319, 124908320, 124908321, 124908322, 124908323, 124908324, 124908325, 124908326, 124908328, 124908329, 124908330, 124908331, 124908332, 124908333, 124908334, 124908335, 124908337, 124908338, 124908339, 124908340, 124908341, 124908342, 124908343, 124908344, 124908345, 124908346, 124908348, 124908349, 124908350, 124908351, 124908352, 124908353, 124908354, 124908355, 124908356, 124908357, 124908359, 124908360, 124908361, 124908362, 124908363, 124908364, 124908365, 124908366, 124908367, 124908490, 124908491, 124908492, 124908493, 124908495, 124908496, 124908497, 124908498, 124908499, 124908500, 124908501, 124908502, 124908503, 124908505, 124908506, 124908507, 124908508, 124908509, 124908510, 124908511, MT-RNR2; budding yeast ICR1, RDN25-1, RDN25-2
chloroplast 4.5S ribosomal RNA (rrn4.5, K01984)
5S ribosomal RNA (5SrRNA, rrf, K01985): E. coli rrfH, rrfG, rrfF, rrfD, rrfC, rrfA, rrfB, rrfE
large subunit 5.8S ribosomal RNA (LSU5.8S, K01986): human RNA5-8SN5, RNA5-8SN1, RNA5-8SN4, RNA5-8SN2, RNA5-8SN3, 124907114, 124907115, 124907116, 124907117, 124907118, 124907119, 124907120, 124907121, 124907122, 124907123, 124907124, 124907125, 124907126, 124907127, 124907128, 124907129, 124907130, 124907131, 124907132, 124907133, 124907134, 124907135, 124907136, 124907137, 124907138, 124907139, 124907140, 124907141, 124907142, 124907143, 124907144, 124907145, 124907146, 124907147, 124907148, 124907149, 124907150, 124907151, 124907152, 124907153, 124907154, 124907155, 124907156, 124907160, 124907172, 124907183, 124907194, 124907205, 124907216, 124907227, 124907238, 124907248, 124907258, 124907269, 124907280, 124907291, 124907302, 124907313, 124907324, 124907327, 124907328, 124907329, 124907330, 124907331, 124907332, 124907333, 124907334, 124907335, 124907336, 124907337, 124907338, 124907339, 124907340, 124907341, 124907342, 124907343, 124907439, 124907440, 124907450, 124907458, 124907467, 124907475, 124907476, 124907477, 124907478, 124907479, 124907480, 124907481, 124907482, 124907483, 124907484, 124907485, 124907486, 124907572, 124907573, 124907574, 124907575, 124907576, 124907577, 124907578, 124907579, 124907580, 124907581, 124907582, 124907584, 124907585, 124907586, 124907587, 124907588, 124907589, 124907590, 124907591, 124907592, 124907593, 124907594, 124907595, 124907596, 124907597, 124907598, 124907600, 124907611, 124907622, 124907633, 124907644, 124907655, 124907662, 124907673, 124907684, 124907694, 124907705, 124907709, 124907710, 124907711, 124907712, 124907713, 124907714, 124907715, 124907716, 124907717, 124907718, 124907719, 124907720, 124907721, 124908237, 124908238, 124908239, 124908240, 124908241, 124908242, 124908243, 124908244, 124908245, 124908246, 124908247, 124908248, 124908249, 124908250, 124908257, 124908268, 124908278, 124908289, 124908300, 124908310, 124908316, 124908327, 124908336, 124908347, 124908358, 124908368, 124908369, 124908370, 124908371, 124908372, 124908373, 124908374, 124908375, 124908376, 124908377, 124908378, 124908379, 124908380, 124908381, 124908382, 124908383, 124908384, 124908385, 124908386, 124908387, 124908388, 124908389, 124908390, 124908391, 124908392, 124908393, 124908474, 124908494, 124908504, 124908512, 124908513, 124908514, 124908515, 124908516, 124908517, 124908518, 124908519, 124908520, 124908521, 124908522, 124908523, 124908524, 124908525, 124908527, 124908528
large subunit ribosomal protein L1 (RP-L1, MRPL1, K02863): human MRPL1; budding yeast MRPL1; E. coli rplA
large subunit ribosomal protein L10 (RP-L10, MRPL10, K02864): human MRPL10; budding yeast MRPL11; E. coli rplJ
large subunit ribosomal protein L10Ae (RP-L10Ae, RPL10A, K02865): human RPL10A; budding yeast RPL1B, RPL1A
large subunit ribosomal protein L10e (RP-L10e, RPL10, K02866): human RPL10L, RPL10; budding yeast RPL10
large subunit ribosomal protein L11 (RP-L11, MRPL11, K02867): human MRPL11; budding yeast MRPL19; E. coli rplK
large subunit ribosomal protein L11e (RP-L11e, RPL11, K02868): human RPL11; budding yeast RPL11B, RPL11A
large subunit ribosomal protein L12 (RP-L12, rpl12, K02869)
large subunit ribosomal protein L12e (RP-L12e, RPL12, K02870): human RPL12; budding yeast RPL12B, RPL12A
large subunit ribosomal protein L13 (RP-L13, MRPL13, K02871): human MRPL13; budding yeast MRPL23; E. coli rplM
large subunit ribosomal protein L13Ae (RP-L13Ae, RPL13A, K02872): human RPL13A; budding yeast RPL16A, RPL16B
large subunit ribosomal protein L13e (RP-L13e, RPL13, K02873): human RPL13; budding yeast RPL13A, RPL13B
large subunit ribosomal protein L14 (RP-L14, MRPL14, K02874): human MRPL14; E. coli rplN
large subunit ribosomal protein L14e (RP-L14e, RPL14, K02875): human RPL14; budding yeast RPL14B, RPL14A
large subunit ribosomal protein L15 (RP-L15, MRPL15, K02876): human MRPL15; budding yeast MRPL10; E. coli rplO
large subunit ribosomal protein L15e (RP-L15e, RPL15, K02877): human RPL15; budding yeast RPL15A, RPL15B
large subunit ribosomal protein L16 (RP-L16, MRPL16, K02878): human MRPL16; E. coli rplP
large subunit ribosomal protein L17 (RP-L17, MRPL17, K02879): human MRPL17; budding yeast MRPL8; E. coli rplQ
large subunit ribosomal protein L17e (RP-L17e, RPL17, K02880): human RPL17-C18orf32, RPL17; budding yeast RPL17B, RPL17A
large subunit ribosomal protein L18 (RP-L18, MRPL18, K02881): human MRPL18; E. coli rplR
large subunit ribosomal protein L18Ae (RP-L18Ae, RPL18A, K02882): human RPL18A; budding yeast RPL20A, RPL20B
large subunit ribosomal protein L18e (RP-L18e, RPL18, K02883): human RPL18; budding yeast RPL18B, RPL18A
large subunit ribosomal protein L19 (RP-L19, MRPL19, K02884): human MRPL19; budding yeast IMG1; E. coli rplS
large subunit ribosomal protein L19e (RP-L19e, RPL19, K02885): human RPL19; budding yeast RPL19B, RPL19A
large subunit ribosomal protein L2 (RP-L2, MRPL2, K02886): human MRPL2; budding yeast RML2; E. coli rplB
large subunit ribosomal protein L20 (RP-L20, MRPL20, K02887): human MRPL20; E. coli rplT
large subunit ribosomal protein L21 (RP-L21, MRPL21, K02888): human MRPL21; budding yeast MRPL49; E. coli rplU
large subunit ribosomal protein L21e (RP-L21e, RPL21, K02889): human RPL21; budding yeast RPL21A, RPL21B
large subunit ribosomal protein L22 (RP-L22, MRPL22, K02890): human MRPL22; E. coli rplV
large subunit ribosomal protein L22e (RP-L22e, RPL22, K02891): human RPL22L1, RPL22; budding yeast RPL22B, RPL22A
large subunit ribosomal protein L23 (RP-L23, MRPL23, K02892): human MRPL23; budding yeast MRP20; E. coli rplW
large subunit ribosomal protein L23Ae (RP-L23Ae, RPL23A, K02893): human RPL23A; budding yeast RPL25
large subunit ribosomal protein L23e (RP-L23e, RPL23, K02894): human RPL23; budding yeast RPL23A, RPL23B
large subunit ribosomal protein L24 (RP-L24, MRPL24, K02895): human MRPL24; budding yeast MRPL40; E. coli rplX
large subunit ribosomal protein L24e (RP-L24e, RPL24, K02896): human RSL24D1, RPL24; budding yeast RPL24A, RPL24B, RLP24
large subunit ribosomal protein L25 (RP-L25, rplY, K02897): E. coli rplY
large subunit ribosomal protein L26e (RP-L26e, RPL26, K02898): human RPL26L1, RPL26; budding yeast RPL26B, RPL26A
large subunit ribosomal protein L27 (RP-L27, MRPL27, K02899): human MRPL27; budding yeast MRP7; E. coli rpmA
large subunit ribosomal protein L27Ae (RP-L27Ae, RPL27A, K02900): human RPL27A; budding yeast RPL28
large subunit ribosomal protein L27e (RP-L27e, RPL27, K02901): human RPL27; budding yeast RPL27B, RPL27A
large subunit ribosomal protein L28 (RP-L28, MRPL28, K02902): human MRPL28; budding yeast MRPL24; E. coli rpmB
large subunit ribosomal protein L28e (RP-L28e, RPL28, K02903): human RPL28
large subunit ribosomal protein L29 (RP-L29, rpmC, K02904): E. coli rpmC
large subunit ribosomal protein L29e (RP-L29e, RPL29, K02905): human RPL29; budding yeast RPL29
large subunit ribosomal protein L3 (RP-L3, MRPL3, K02906): human MRPL3; budding yeast MRPL9; E. coli rplC
large subunit ribosomal protein L30 (RP-L30, MRPL30, K02907): human MRPL30; budding yeast MRPL33; E. coli rpmD
large subunit ribosomal protein L30e (RP-L30e, RPL30, K02908): human 100652953, RPL30; budding yeast RPL30
large subunit ribosomal protein L31 (RP-L31, rpmE, K02909): E. coli ykgM, rpmE
large subunit ribosomal protein L31e (RP-L31e, RPL31, K02910): human RPL31; budding yeast RPL31A, RPL31B
large subunit ribosomal protein L32 (RP-L32, MRPL32, K02911): human MRPL32; budding yeast MRPL32; E. coli rpmF
large subunit ribosomal protein L32e (RP-L32e, RPL32, K02912): human RPL32; budding yeast RPL32
large subunit ribosomal protein L33 (RP-L33, MRPL33, K02913): human MRPL33; budding yeast MRPL39; E. coli rpmG
large subunit ribosomal protein L34 (RP-L34, MRPL34, K02914): human MRPL34; budding yeast MRX14; E. coli rpmH
large subunit ribosomal protein L34e (RP-L34e, RPL34, K02915): human RPL34; budding yeast RPL34A, RPL34B
large subunit ribosomal protein L35 (RP-L35, MRPL35, K02916): human MRPL35; E. coli rpmI
large subunit ribosomal protein L35Ae (RP-L35Ae, RPL35A, K02917): human RPL35A; budding yeast RPL33B, RPL33A
large subunit ribosomal protein L35e (RP-L35e, RPL35, K02918): human RPL35; budding yeast RPL35B, RPL35A
large subunit ribosomal protein L36 (RP-L36, MRPL36, K02919): human MRPL36; budding yeast RTC6; E. coli rpmJ, ykgO
large subunit ribosomal protein L36e (RP-L36e, RPL36, K02920): human RPL36; budding yeast RPL36A, RPL36B
large subunit ribosomal protein L37Ae (RP-L37Ae, RPL37A, K02921): human RPL37A; budding yeast RPL43B, RPL43A
large subunit ribosomal protein L37e (RP-L37e, RPL37, K02922): human RPL37; budding yeast RPL37B, RPL37A
large subunit ribosomal protein L38e (RP-L38e, RPL38, K02923): human RPL38; budding yeast RPL38
large subunit ribosomal protein L39e (RP-L39e, RPL39, K02924): human RPL39L, RPL39; budding yeast RPL39
large subunit ribosomal protein L3e (RP-L3e, RPL3, K02925): human RPL3, RPL3L; budding yeast RPL3
large subunit ribosomal protein L4 (RP-L4, MRPL4, K02926): human MRPL4; budding yeast YML6; E. coli rplD
ubiquitin-large subunit ribosomal protein L40e (RP-L40e, RPL40, K02927): human UBA52; budding yeast RPL40A, RPL40B
large subunit ribosomal protein L41e (RP-L41e, RPL41, K02928): human RPL41; budding yeast RPL41B, RPL41A
large subunit ribosomal protein L44e (RP-L44e, RPL44, K02929): human RPL36A-HNRNPH2, RPL36AL, RPL36A; budding yeast RPL42B, RPL42A
large subunit ribosomal protein L4e (RP-L4e, RPL4, K02930): human RPL4; budding yeast RPL4A, RPL4B
large subunit ribosomal protein L5 (RP-L5, MRPL5, K02931): budding yeast MRPL7; E. coli rplE
large subunit ribosomal protein L5e (RP-L5e, RPL5, K02932): human RPL5; budding yeast RPL5
large subunit ribosomal protein L6 (RP-L6, MRPL6, K02933): budding yeast MRPL6; E. coli rplF
large subunit ribosomal protein L6e (RP-L6e, RPL6, K02934): human RPL6; budding yeast RPL6B, RPL6A
large subunit ribosomal protein L7/L12 (RP-L7, MRPL12, K02935): human MRPL12; budding yeast MNP1; E. coli rplL
large subunit ribosomal protein L7Ae (RP-L7Ae, RPL7A, K02936): human RPL7A; budding yeast RPL8A, RPL8B
large subunit ribosomal protein L7e (RP-L7e, RPL7, K02937): human RPL7; budding yeast RPL7A, RLP7, RPL7B
large subunit ribosomal protein L8e (RP-L8e, RPL8, K02938): human RPL8; budding yeast RPL2A, RPL2B
large subunit ribosomal protein L9 (RP-L9, MRPL9, K02939): human MRPL9; E. coli rplI
large subunit ribosomal protein L9e (RP-L9e, RPL9, K02940): human RPL9; budding yeast RPL9A, RPL9B
large subunit ribosomal protein LP0 (RP-LP0, RPLP0, K02941): human RPLP0; budding yeast RPP0
large subunit ribosomal protein LP1 (RP-LP1, RPLP1, K02942): human RPLP1; budding yeast RPP1A, RPP1B
large subunit ribosomal protein LP2 (RP-LP2, RPLP2, K02943): human RPLP2; budding yeast RPP2B, RPP2A
small subunit ribosomal protein S1 (RP-S1, rpsA, K02945): E. coli rpsA
small subunit ribosomal protein S10 (RP-S10, MRPS10, K02946): human MRPS10; budding yeast RSM10; E. coli rpsJ
small subunit ribosomal protein S10e (RP-S10e, RPS10, K02947): human RPS10-NUDT3, RPS10; budding yeast RPS10B, RPS10A
small subunit ribosomal protein S11 (RP-S11, MRPS11, K02948): human MRPS11; budding yeast MRPS18; E. coli rpsK
small subunit ribosomal protein S11e (RP-S11e, RPS11, K02949): human RPS11; budding yeast RPS11B, RPS11A
small subunit ribosomal protein S12 (RP-S12, MRPS12, K02950): human MRPS12; budding yeast MRPS12; E. coli rpsL
small subunit ribosomal protein S12e (RP-S12e, RPS12, K02951): human RPS12; budding yeast RPS12
small subunit ribosomal protein S13 (RP-S13, rpsM, K02952): budding yeast SWS2; E. coli rpsM
small subunit ribosomal protein S13e (RP-S13e, RPS13, K02953): human RPS13; budding yeast RPS13
small subunit ribosomal protein S14 (RP-S14, MRPS14, K02954): human MRPS14; budding yeast MRP2; E. coli rpsN
small subunit ribosomal protein S14e (RP-S14e, RPS14, K02955): human RPS14; budding yeast RPS14A, RPS14B
small subunit ribosomal protein S15 (RP-S15, MRPS15, K02956): human MRPS15; budding yeast MRPS28; E. coli rpsO
small subunit ribosomal protein S15Ae (RP-S15Ae, RPS15A, K02957): human RPS15A; budding yeast RPS22A, RPS22B
small subunit ribosomal protein S15e (RP-S15e, RPS15, K02958): human RPS15; budding yeast RPS15
small subunit ribosomal protein S16 (RP-S16, MRPS16, K02959): human MRPS16; budding yeast MRPS16; E. coli rpsP
small subunit ribosomal protein S16e (RP-S16e, RPS16, K02960): human RPS16; budding yeast RPS16B, RPS16A
small subunit ribosomal protein S17 (RP-S17, MRPS17, K02961): human MRPS17; budding yeast MRPS17; E. coli rpsQ
small subunit ribosomal protein S17e (RP-S17e, RPS17, K02962): human RPS17L, RPS17; budding yeast RPS17B, RPS17A
small subunit ribosomal protein S18 (RP-S18, MRPS18, K02963): human MRPS18C, MRPS18A; budding yeast RSM18; E. coli rpsR
small subunit ribosomal protein S18e (RP-S18e, RPS18, K02964): human RPS18; budding yeast RPS18A, RPS18B
small subunit ribosomal protein S19 (RP-S19, RSM19, K02965): budding yeast RSM19; E. coli rpsS
small subunit ribosomal protein S19e (RP-S19e, RPS19, K02966): human RPS19; budding yeast RPS19B, RPS19A
small subunit ribosomal protein S2 (RP-S2, MRPS2, K02967): human MRPS2; budding yeast MRP4; E. coli rpsB
small subunit ribosomal protein S20 (RP-S20, rpsT, K02968): E. coli rpsT
small subunit ribosomal protein S20e (RP-S20e, RPS20, K02969): human RPS20; budding yeast RPS20
small subunit ribosomal protein S21 (RP-S21, MRPS21, K02970): human MRPS21; E. coli rpsU
small subunit ribosomal protein S21e (RP-S21e, RPS21, K02971): human RPS21; budding yeast RPS21B, RPS21A
small subunit ribosomal protein S23e (RP-S23e, RPS23, K02973): human RPS23; budding yeast RPS23A, RPS23B
small subunit ribosomal protein S24e (RP-S24e, RPS24, K02974): human RPS24; budding yeast RPS24A, RPS24B
small subunit ribosomal protein S25e (RP-S25e, RPS25, K02975): human RPS25; budding yeast RPS25A, RPS25B
small subunit ribosomal protein S26e (RP-S26e, RPS26, K02976): human RPS26; budding yeast RPS26B, RPS26A
ubiquitin-small subunit ribosomal protein S27Ae (RP-S27Ae, RPS27A, K02977): human RPS27A; budding yeast RPS31
small subunit ribosomal protein S27e (RP-S27e, RPS27, K02978): human RPS27L, RPS27; budding yeast RPS27B, RPS27A
small subunit ribosomal protein S28e (RP-S28e, RPS28, K02979): human RPS28; budding yeast RPS28B, RPS28A
small subunit ribosomal protein S29e (RP-S29e, RPS29, K02980): human RPS29; budding yeast RPS29B, RPS29A
small subunit ribosomal protein S2e (RP-S2e, RPS2, K02981): human RPS2; budding yeast RPS2
small subunit ribosomal protein S3 (RP-S3, rpsC, K02982): E. coli rpsC
small subunit ribosomal protein S30e (RP-S30e, RPS30, K02983): human FAU; budding yeast RPS30A, RPS30B
small subunit ribosomal protein S3Ae (RP-S3Ae, RPS3A, K02984): human RPS3A; budding yeast RPS1A, RPS1B
small subunit ribosomal protein S3e (RP-S3e, RPS3, K02985): human RPS3; budding yeast RPS3
small subunit ribosomal protein S4 (RP-S4, NAM9, K02986): budding yeast NAM9; E. coli rpsD
small subunit ribosomal protein S4e (RP-S4e, RPS4, K02987): human RPS4Y2, RPS4X, RPS4Y1; budding yeast RPS4B, RPS4A
small subunit ribosomal protein S5 (RP-S5, MRPS5, K02988): human MRPS5; budding yeast MRPS5; E. coli rpsE
small subunit ribosomal protein S5e (RP-S5e, RPS5, K02989): human RPS5; budding yeast RPS5
small subunit ribosomal protein S6 (RP-S6, MRPS6, K02990): human MRPS6; budding yeast MRP17; E. coli rpsF
small subunit ribosomal protein S6e (RP-S6e, RPS6, K02991): human RPS6; budding yeast RPS6B, RPS6A
small subunit ribosomal protein S7 (RP-S7, MRPS7, K02992): human MRPS7; budding yeast RSM7; E. coli rpsG
small subunit ribosomal protein S7e (RP-S7e, RPS7, K02993): human RPS7; budding yeast RPS7B, RPS7A
small subunit ribosomal protein S8 (RP-S8, MRPS8, K02994): budding yeast MRPS8; E. coli rpsH
small subunit ribosomal protein S8e (RP-S8e, RPS8, K02995): human 102723573, 102724737, RPS8; budding yeast RPS8A, RPS8B
small subunit ribosomal protein S9 (RP-S9, MRPS9, K02996): human MRPS9; budding yeast MRPS9; E. coli rpsI
small subunit ribosomal protein S9e (RP-S9e, RPS9, K02997): human RPS9; budding yeast RPS9B, RPS9A
small subunit ribosomal protein SAe (RP-SAe, RPSA, K02998): human RPSA2, RPSA; budding yeast RPS0A, RPS0B
small subunit ribosomal protein aS21 (RP-S21a, rps21a, K07580)
large subunit ribosomal protein L7A (RP-L7A, rplGB, K07590)
guanine nucleotide-binding protein subunit beta-2-like 1 protein (RACK1, K14753): human RACK1; budding yeast ASC1
peptidyl-tRNA hydrolase ICT1 (large subunit ribosomal protein L58) (MRPL58, ICT1, K15033) [EC 3.1.1.29]: human MRPL58; budding yeast PTH4
small subunit ribosomal protein S18b, mitochondrial (MRPS18B, MRPS18-2, K16174): human MRPS18B
aurora kinase A-interacting protein (small subunit ribosomal protein S38) (AURKAIP1, MRPS38, K16830): human AURKAIP1
small subunit ribosomal protein S22 (MRPS22, K17401): human MRPS22
small subunit ribosomal protein S23 (MRPS23, K17402): human MRPS23; budding yeast RSM25
small subunit ribosomal protein S24 (MRPS24, K17403): human MRPS24
small subunit ribosomal protein S25 (MRPS25, K17404): human MRPS25
small subunit ribosomal protein S26 (MRPS26, K17405): human MRPS26
small subunit ribosomal protein S27 (MRPS27, K17406): human MRPS27
small subunit ribosomal protein S28 (MRPS28, K17407): human MRPS28
small subunit ribosomal protein S29 (DAP3, MRPS29, K17408): human DAP3; budding yeast RSM23
small subunit ribosomal protein S30 (MRPS30, K17409): human MRPS30
small subunit ribosomal protein S31 (MRPS31, K17410): human MRPS31
small subunit ribosomal protein S33 (MRPS33, K17411): human MRPS33; budding yeast RSM27
small subunit ribosomal protein S34 (MRPS34, K17412): human MRPS34
small subunit ribosomal protein S35 (MRPS35, K17413): human MRPS35; budding yeast RSM24
small subunit ribosomal protein S36 (MRPS36, KGD4, K17414): human KGD4
small subunit ribosomal protein MRP21 (MRP21, K17415): budding yeast MRP21
small subunit ribosomal protein YMR-31 (YMR31, K17417): budding yeast KGD4
large subunit ribosomal protein L37 (MRPL37, K17418): human MRPL37
large subunit ribosomal protein L38 (MRPL38, K17419): human MRPL38
large subunit ribosomal protein L39 (MRPL39, K17420): human MRPL39
large subunit ribosomal protein L40 (MRPL40, K17421): human MRPL40; budding yeast MRPL28
large subunit ribosomal protein L41 (MRPL41, K17422): human MRPL41; budding yeast MRPL27
large subunit ribosomal protein L42 (MRPL42, K17423): human MRPL42
large subunit ribosomal protein L43 (MRPL43, K17424): human MRPL43; budding yeast MRPL51
large subunit ribosomal protein L44 (MRPL44, K17425) [EC 3.1.26.-]: human MRPL44
large subunit ribosomal protein L45 (MRPL45, K17426): human MRPL45
large subunit ribosomal protein L46 (MRPL46, K17427): human MRPL46; budding yeast MRPL17
large subunit ribosomal protein L47 (MRPL47, NCM1, K17428): human MRPL47; budding yeast MRPL4
large subunit ribosomal protein L48 (MRPL48, K17429): human MRPL48
large subunit ribosomal protein L49 (MRPL49, NOF1, K17430): human MRPL49; budding yeast IMG2
large subunit ribosomal protein L50 (MRPL50, K17431): human MRPL50
large subunit ribosomal protein L51 (MRPL51, K17432): human MRPL51
large subunit ribosomal protein L52 (MRPL52, K17433): human MRPL52
large subunit ribosomal protein L53 (MRPL53, K17434): human MRPL53; budding yeast MRPL44
large subunit ribosomal protein L54 (MRPL54, K17435): human MRPL54; budding yeast MRPL37
large subunit ribosomal protein L55 (MRPL55, K17436): human MRPL55
large subunit ribosomal protein L15 (MRPL15, K17437): budding yeast MRPL15
large subunit ribosomal protein L25 (MRPL25, K17438): budding yeast MRPL25
large subunit ribosomal protein L35 (MRPL35, K17439): budding yeast MRPL35
large subunit ribosomal protein MRP49 (MRP49, K17440): budding yeast MRP49
pentatricopeptide repeat domain-containing protein 3 (small subunit ribosomal protein S39) (PTCD3, MRPS39, K17659): human PTCD3
30S ribosomal protein 3 (PSRP3, K19032)
30S ribosomal protein S31/Thx (PSRP4, RPS31, K19033)
50S ribosomal protein 5 (PSRP5, K19034)
50S ribosomal protein 6 (PSRP6, K19035)
mitochondrial 12S ribosomal RNA (s-rRNA, K26191): human MT-RNR1
mitochondrial 16S ribosomal RNA (l-rRNA, K26192): human MT-RNR2
mitochondrial 18S/15S ribosomal RNA (rrn18, rrnS, K26193): budding yeast 15S_RRNA
mitochondrial 26S/21S ribosomal RNA (rrn26, rrnL, K26194): budding yeast 21S_RRNA
chloroplast 16S ribosomal RNA (rrn16, K26195)
chloroplast 23S ribosomal RNA (rrn23, K26196)
small subunit ribosomal protein S37 (MRPS37, CHCHD1, K27290): budding yeast MRP10
small ribosomal subunit protein mS75 (GCD1, K27351)
mitochondrial 5S ribosomal RNA (rrn5, K28346)
chloroplast 5S ribosomal RNA (rrn5, K28351)
large subunit ribosomal protein LP3 (RP-LP3, RPP3, K28397)
30S ribosomal protein 2 (PSRP2, K28431)
large subunit ribosomal protein L57 (MRPL57, K29076)
large subunit ribosomal protein L59 (GADD45GIP1, MRPL59, K29077)
large subunit ribosomal protein aL48 (RP-L48a, rpl48a, K29200)
large subunit ribosomal protein aL49 (RP-L49a, rpl49a, K29201)

Cross-references
PDB: 1FFK 1J5E 4V4A 4YBB 4V6U 4V6X 4UG0 4V88 3A1Y

References
Ban N et al. Placement of protein and RNA structures into a 5 A-resolution map of the 50S ribosomal subunit. Nature 400:841-847 (1999) doi:10.1038/23641
Clemons WM Jr et al. Structure of a bacterial 30S ribosomal subunit at 5.5 A resolution. Nature 400:833-840 (1999) doi:10.1038/23631
Cate JH et al. X-ray crystal structures of 70S ribosome functional complexes. Science 285:2095-2104 (1999) doi:10.1126/science.285.5436.2095
Ban N et al. The complete atomic structure of the large ribosomal subunit at 2.4 A resolution. Science 289:905-920 (2000) doi:10.1126/science.289.5481.905
Nissen P et al. The structural basis of ribosome activity in peptide bond synthesis. Science 289:920-930 (2000) doi:10.1126/science.289.5481.920
Wimberly BT et al. Structure of the 30S ribosomal subunit. Nature 407:327-339 (2000) doi:10.1038/35030006
Carter AP et al. Functional insights from the structure of the 30S ribosomal subunit and its interactions with antibiotics. Nature 407:340-348 (2000) doi:10.1038/35030019
Noeske J et al. High-resolution structure of the Escherichia coli ribosome. Nat Struct Mol Biol 22:336-41 (2015) doi:10.1038/nsmb.2994
Armache JP et al. Promiscuous behaviour of archaeal ribosomal proteins: implications for eukaryotic ribosome evolution. Nucleic Acids Res 41:1284-93 (2013) doi:10.1093/nar/gks1259
Anger AM et al. Structures of the human and Drosophila 80S ribosome. Nature 497:80-5 (2013) doi:10.1038/nature12104
Khatter H et al. Structure of the human 80S ribosome. Nature 520:640-5 (2015) doi:10.1038/nature14427
Naganuma T et al. Structural basis for translation factor recruitment to the eukaryotic/archaeal ribosomes. J Biol Chem 285:4747-56 (2010) doi:10.1074/jbc.M109.068098
PubMed ids linked to this entry: 10476960, 10476961, 10497122, 10937989, 10937990, 11014182, 11014183, 20007716, 23222135, 23636399, 25775265, 25901680
